Text mining of the figure suggests these Homo sapiens genes: PAX3, ZIC1, GADD45A, CCND1, CDK6, CDK4, CDH2, CDH1

Caption: PAX3 increases the expression of FOXO3a at transcriptional levels through up-regulating ZIC1 expression or other unknown mechanisms. Meanwhile, PAX3 inhibits phosphorylation of FOXO3a, nuclear-cytoplasmic translocation and proteasome degradation through blocking the activity of PI3K/Akt and MAPK pathways, subsequently enhancing FOXO3a transcriptional activity in thyroid cancer cells. Downstream targets of FOXO3a exert tumor suppressive function through induction of cell cycle arrest and apoptosis, and inhibition of tumor metastasis. Moreover, PAX3 can also regulate cell cycle through modulating p16/Rb/E2F pathway via inhibition of major signaling pathways such as MAPK/Erk cascade.
Paper: PAX3 is a novel tumor suppressor by regulating the activities of major signaling pathways and transcription factor FOXO3a in thyroid cancer. Wei Liu, et al. Oncotarget. 2016 Aug 23;7(34):54744-54757. PMC5342378, F8
Pathway figure: PAX3 is a novel tumor suppressor by regulating the activities of major signaling pathways and transcription factor FOXO3a in thyroid cancer
